Equation: 3'-dephospho-CoA + ATP = ADP + CoA + H(+)
Left side:
- 3'-dephospho-CoA [3'-dephospho-CoA(2−)]: CHEBI:57328; formula C21H33N7O13P2S, charge -2; SMILES CC(C)(COP(=O)([O-])OP(=O)([O-])OC[C@H]1O[C@@H](n2cnc3c(N)ncnc32)[C@H](O)[C@@H]1O)[C@@H](O)C(=O)NCCC(=O)NCCS
- ATP [ATP(4−)]: CHEBI:30616; formula C10H12N5O13P3, charge -4; SMILES Nc1ncnc2c1ncn2[C@@H]1O[C@H](COP(=O)([O-])OP(=O)([O-])OP(=O)([O-])[O-])[C@@H](O)[C@H]1O
Right side:
- ADP [ADP(3−)]: CHEBI:456216; formula C10H12N5O10P2, charge -3; SMILES Nc1ncnc2c1ncn2[C@@H]1O[C@H](COP(=O)([O-])OP(=O)([O-])[O-])[C@@H](O)[C@H]1O
- CoA [coenzyme A(4−)]: CHEBI:57287; formula C21H32N7O16P3S, charge -4; SMILES CC(C)(COP(=O)([O-])OP(=O)([O-])OC[C@H]1O[C@@H](n2cnc3c(N)ncnc32)[C@H](O)[C@@H]1OP(=O)([O-])[O-])[C@@H](O)C(=O)NCCC(=O)NCCS
- H(+) [hydron]: CHEBI:15378; formula H, charge 1; SMILES [H+]
Reaction SMILES (left to right): CC(C)(COP(=O)([O-])OP(=O)([O-])OC[C@H]1O[C@@H](N2C=NC3=C2N=CN=C3N)[C@H](O)[C@@H]1O)[C@@H](O)C(=O)NCCC(=O)NCCS.NC1=NC=NC2=C1N=CN2[C@@H]1O[C@H](COP(=O)([O-])OP(=O)([O-])OP(=O)([O-])[O-])[C@@H](O)[C@H]1O>>NC1=NC=NC2=C1N=CN2[C@@H]1O[C@H](COP(=O)([O-])OP(=O)([O-])[O-])[C@@H](O)[C@H]1O.CC(C)(COP(=O)([O-])OP(=O)([O-])OC[C@H]1O[C@@H](N2C=NC3=C2N=CN=C3N)[C@H](O)[C@@H]1OP(=O)([O-])[O-])[C@@H](O)C(=O)NCCC(=O)NCCS.[H+]
Status: approved, chemically balanced.

Enzymes curated in Swiss-Prot (271 proteins, 271 organisms):
- Arabidopsis thaliana (Mouse-ear cress): COAE (Q9ZQH0; physiological direction left-to-right; experimental; PMID:12860978)
- Escherichia coli (strain K12): coaE (P0A6I9; experimental; PMID:11292795)
- Homo sapiens (Human): COASY (Q13057; physiological direction left-to-right; experimental; PMID:11923312, PMID:24360804)
- Mus musculus (Mouse): Coasy (Q9DBL7; physiological direction left-to-right; experimental; PMID:11980892)
- Mycobacterium tuberculosis (strain ATCC 25618 / H37Rv): coaE (P9WPA3; physiological direction left-to-right; experimental; PMID:19876400, PMID:21264299)
- Sus scrofa (Pig): COASY (Q8MIR4; physiological direction left-to-right; experimental; PMID:11994049, PMID:6312972)
- Thermus thermophilus (strain ATCC 27634 / DSM 579 / HB8): coaE (Q56416; experimental; PMID:15526298)
- Acinetobacter baylyi (strain ATCC 33305 / BD413 / ADP1): coaE (Q6FF48; by sequence model)
- Aeromonas hydrophila: coaE (P56186; by sequence model)
- Aggregatibacter actinomycetemcomitans (Actinobacillus actinomycetemcomitans) (Haemophilus actinomycetemcomitans): coaE (Q9JRM6; by sequence model)
- Agrobacterium fabrum (strain C58 / ATCC 33970) (Agrobacterium tumefaciens (strain C58)): coaE (Q8UJC4; by sequence model)
- Albidiferax ferrireducens (strain ATCC BAA-621 / DSM 15236 / T118) (Rhodoferax ferrireducens): coaE (Q21UD7; by sequence model)
- Aliivibrio fischeri (strain ATCC 700601 / ES114) (Vibrio fischeri): coaE (Q5E2R2; by sequence model)
- Anaeromyxobacter dehalogenans (strain 2CP-C): coaE (Q2ILC5; by sequence model)
- Anaplasma marginale (strain St. Maries): coaE (Q5PB43; by sequence model)
- Aquifex aeolicus (strain VF5): coaE (O67792; by sequence model)
- Aromatoleum aromaticum (strain DSM 19018 / LMG 30748 / EbN1) (Azoarcus sp. (strain EbN1)): coaE (Q5P2L4; by sequence model)
- Bacillus anthracis: coaE (Q6HSG2; by sequence model)
- Bacillus cereus (strain ATCC 10987 / NRS 248): coaE (Q72ZF3; by sequence model)
- Bacillus cereus (strain ATCC 14579 / DSM 31 / CCUG 7414 / JCM 2152 / NBRC 15305 / NCIMB 9373 / NCTC 2599 / NRRL B-3711): coaE (Q817G7; by sequence model)
- Bacillus cereus (strain ZK / E33L): coaE (Q633L3; by sequence model)
- Bacillus licheniformis (strain ATCC 14580 / DSM 13 / JCM 2505 / CCUG 7422 / NBRC 12200 / NCIMB 9375 / NCTC 10341 / NRRL NRS-1264 / Gibson 46): coaE (Q65G95; by sequence model)
- Bacillus subtilis (strain 168): coaE (O34932; by sequence model)
- Bacillus thuringiensis subsp. konkukian (strain 97-27): coaE (Q6HCU7; by sequence model)
- Bacteroides fragilis (strain ATCC 25285 / DSM 2151 / CCUG 4856 / JCM 11019 / LMG 10263 / NCTC 9343 / Onslow / VPI 2553 / EN-2): coaE (Q5LG50; by sequence model)
- Bacteroides fragilis (strain YCH46): coaE (Q64X24; by sequence model)
- Bacteroides thetaiotaomicron (strain ATCC 29148 / DSM 2079 / JCM 5827 / CCUG 10774 / NCTC 10582 / VPI-5482 / E50): coaE (Q89YY6; by sequence model)
- Bartonella henselae (strain ATCC 49882 / DSM 28221 / CCUG 30454 / Houston 1) (Rochalimaea henselae): coaE (Q6G5A8; by sequence model)
- Bartonella quintana (strain Toulouse) (Rochalimaea quintana): coaE (Q6G1B3; by sequence model)
- Bdellovibrio bacteriovorus (strain ATCC 15356 / DSM 50701 / NCIMB 9529 / HD100): coaE (Q6MIK8; by sequence model)
- Bifidobacterium longum (strain NCC 2705): coaE (Q8G5L8; by sequence model)
- Blochmanniella pennsylvanica (strain BPEN): coaE (Q493P4; by sequence model)
- Bordetella avium (strain 197N): coaE (Q2KUM5; by sequence model)
- Bordetella bronchiseptica (strain ATCC BAA-588 / NCTC 13252 / RB50) (Alcaligenes bronchisepticus): coaE (Q7WF46; by sequence model)
- Bordetella parapertussis (strain 12822 / ATCC BAA-587 / NCTC 13253): coaE (Q7W3R8; by sequence model)
- Bordetella pertussis (strain Tohama I / ATCC BAA-589 / NCTC 13251): coaE (Q7VSV5; by sequence model)
- Borrelia garinii subsp. bavariensis (strain ATCC BAA-2496 / DSM 23469 / PBi) (Borreliella bavariensis): coaE (Q660X7; by sequence model)
- Borreliella burgdorferi (strain ATCC 35210 / DSM 4680 / CIP 102532 / B31) (Borrelia burgdorferi): coaE (O51497; by sequence model)
- Bradyrhizobium diazoefficiens (strain JCM 10833 / BCRC 13528 / IAM 13628 / NBRC 14792 / USDA 110): coaE (Q89WN9; by sequence model)
- Brucella abortus (strain 2308): coaE (Q2YR03; by sequence model)
- Brucella abortus biovar 1 (strain 9-941): coaE (Q57AI8; by sequence model)
- Brucella melitensis biotype 1 (strain ATCC 23456 / CCUG 17765 / NCTC 10094 / 16M): coaE (P63824; by sequence model)
- Brucella suis biovar 1 (strain 1330): coaE (P63825; by sequence model)
- Buchnera aphidicola subsp. Acyrthosiphon pisum (strain APS) (Acyrthosiphon pisum symbiotic bacterium): coaE (P57299; by sequence model)
- Buchnera aphidicola subsp. Schizaphis graminum (strain Sg): coaE (Q8K9U1; by sequence model)
- Burkholderia lata (strain ATCC 17760 / DSM 23089 / LMG 22485 / NCIMB 9086 / R18194 / 383): coaE (Q39JV5; by sequence model)
- Burkholderia mallei (strain ATCC 23344): coaE (Q62GU3; by sequence model)
- Burkholderia pseudomallei (strain 1026b): coaE (I1WFB9; by sequence model)
- Burkholderia pseudomallei (strain 1710b): coaE (Q3JNF3; by sequence model)
- Burkholderia pseudomallei (strain K96243): coaE (P0DMK3; by sequence model)
- Burkholderia thailandensis (strain ATCC 700388 / DSM 13276 / CCUG 48851 / CIP 106301 / E264): coaE (Q2SZG8; by sequence model)
- Caldanaerobacter subterraneus subsp. tengcongensis (strain DSM 15242 / JCM 11007 / NBRC 100824 / MB4) (Thermoanaerobacter tengcongensis): coaE (Q8RBE5; by sequence model)
- Campylobacter jejuni (strain RM1221): coaE (Q5HSQ6; by sequence model)
- Campylobacter jejuni subsp. jejuni serotype O:2 (strain ATCC 700819 / NCTC 11168): coaE (Q9PMD9; by sequence model)
- Carboxydothermus hydrogenoformans (strain ATCC BAA-161 / DSM 6008 / Z-2901): coaE (Q3ABL6; by sequence model)
- Caulobacter vibrioides (strain ATCC 19089 / CIP 103742 / CB 15) (Caulobacter crescentus): coaE (P58100; by sequence model)
- Cereibacter sphaeroides (strain ATCC 17023 / DSM 158 / JCM 6121 / CCUG 31486 / LMG 2827 / NBRC 12203 / NCIMB 8253 / ATH 2.4.1.) (Rhodobacter sphaeroides): coaE (Q3IYG8; by sequence model)
- Chlamydia abortus (strain DSM 27085 / S26/3) (Chlamydophila abortus): coaE (Q5L6Y4; by sequence model)
- Chlamydia caviae (strain ATCC VR-813 / DSM 19441 / 03DC25 / GPIC) (Chlamydophila caviae): coaE (Q824L6; by sequence model)
- Chlamydia felis (strain Fe/C-56) (Chlamydophila felis): coaE (Q252Y9; by sequence model)
- Chlamydia muridarum (strain MoPn / Nigg): coaE (Q9PJP9; by sequence model)
- Chlamydia pneumoniae (Chlamydophila pneumoniae): coaE (Q9Z7U3; by sequence model)
- Chlamydia trachomatis serovar A (strain ATCC VR-571B / DSM 19440 / HAR-13): coaE (Q3KLK5; by sequence model)
- Chlamydia trachomatis serovar D (strain ATCC VR-885 / DSM 19411 / UW-3/Cx): coaE (O84499; by sequence model)
- Chlorobaculum tepidum (strain ATCC 49652 / DSM 12025 / NBRC 103806 / TLS) (Chlorobium tepidum): coaE (Q8KD46; by sequence model)
- Chlorobium chlorochromatii (strain CaD3): coaE (Q3ARZ7; by sequence model)
- Chlorobium luteolum (strain DSM 273 / BCRC 81028 / 2530) (Pelodictyon luteolum): coaE (Q3B3J7; by sequence model)
- Chromobacterium violaceum (strain ATCC 12472 / DSM 30191 / JCM 1249 / CCUG 213 / NBRC 12614 / NCIMB 9131 / NCTC 9757 / MK): coaE (Q7NRF7; by sequence model)
- Clostridium acetobutylicum (strain ATCC 824 / DSM 792 / JCM 1419 / IAM 19013 / LMG 5710 / NBRC 13948 / NRRL B-527 / VKM B-1787 / 2291 / W): coaE (Q97K22; by sequence model)
- Clostridium perfringens (strain 13 / Type A): coaE (Q8XIX0; by sequence model)
- Clostridium tetani (strain Massachusetts / E88): coaE (Q892J5; by sequence model)
- Colwellia psychrerythraea (strain 34H / ATCC BAA-681) (Vibrio psychroerythus): coaE (Q47VS4; by sequence model)
- Corynebacterium ammoniagenes (Brevibacterium ammoniagenes): coaE (P58101; by sequence model)
- Corynebacterium diphtheriae (strain ATCC 700971 / NCTC 13129 / Biotype gravis): coaE (Q6NHI5; by sequence model)
- Corynebacterium efficiens (strain DSM 44549 / YS-314 / AJ 12310 / JCM 11189 / NBRC 100395): coaE (Q8FPN2; by sequence model)
- Corynebacterium glutamicum (Brevibacterium saccharolyticum): coaE (P56187; by sequence model)
- Corynebacterium glutamicum (strain ATCC 13032 / DSM 20300 / JCM 1318 / BCRC 11384 / CCUG 27702 / LMG 3730 / NBRC 12168 / NCIMB 10025 / NRRL B-2784 / 534): coaE (P58897; by sequence model)
- Corynebacterium jeikeium (strain K411): coaE (Q4JW20; by sequence model)
- Coxiella burnetii (strain RSA 493 / Nine Mile phase I): coaE (Q83F01; by sequence model)
- Cupriavidus pinatubonensis (strain JMP 134 / LMG 1197) (Cupriavidus necator (strain JMP 134)): coaE (Q46X10; by sequence model)
- Cutibacterium acnes (strain DSM 16379 / KPA171202) (Propionibacterium acnes): coaE (Q6A9M5; by sequence model)
- Dechloromonas aromatica (strain RCB): coaE (Q479P3; by sequence model)
- Dehalococcoides mccartyi (strain ATCC BAA-2266 / KCTC 15142 / 195) (Dehalococcoides ethenogenes (strain 195)): coaE (Q3Z6W5; by sequence model)
- Dehalococcoides mccartyi (strain CBDB1): coaE (Q3ZYN7; by sequence model)
- Deinococcus radiodurans (strain ATCC 13939 / DSM 20539 / JCM 16871 / CCUG 27074 / LMG 4051 / NBRC 15346 / NCIMB 9279 / VKM B-1422 / R1): coaE (Q9RT73; by sequence model)
- Desulfotalea psychrophila (strain LSv54 / DSM 12343): coaE (Q6AJM2; by sequence model)
- Dichelobacter nodosus (Bacteroides nodosus): coaE (Q46526; by sequence model)
- Ehrlichia canis (strain Jake): coaE (Q3YSI1; by sequence model)
- Ehrlichia chaffeensis (strain ATCC CRL-10679 / Arkansas): coaE (Q2GG34; by sequence model)
- Ehrlichia ruminantium (strain Gardel): coaE (Q5FHH0; by sequence model)
- Ehrlichia ruminantium (strain Welgevonden): coaE (Q5HBN3; by sequence model)
- Enterococcus faecalis (strain ATCC 700802 / V583): coaE (Q837G2; by sequence model)
- Escherichia coli O157:H7: coaE (P0A6J0; by sequence model)
- Escherichia coli O6:H1 (strain CFT073 / ATCC 700928 / UPEC): coaE (Q8FL55; by sequence model)
- Francisella tularensis subsp. tularensis (strain SCHU S4 / Schu 4): coaE (Q5NEX0; by sequence model)
- Frankia casuarinae (strain DSM 45818 / CECT 9043 / HFP020203 / CcI3): coaE (Q2JCJ1; by sequence model)
- Fusobacterium nucleatum subsp. nucleatum (strain ATCC 25586 / DSM 15643 / BCRC 10681 / CIP 101130 / JCM 8532 / KCTC 2640 / LMG 13131 / VPI 4355): coaE (Q8RHR7; by sequence model)
- Gamma-proteobacterium EBAC31A08: coaE (Q9F7L5; by sequence model)
- Geobacillus kaustophilus (strain HTA426): coaE (Q5KWC4; by sequence model)
- Geobacter metallireducens (strain ATCC 53774 / DSM 7210 / GS-15): coaE (Q39R83; by sequence model)
- Geobacter sulfurreducens (strain ATCC 51573 / DSM 12127 / PCA): coaE (Q74FU2; by sequence model)
- Gloeobacter violaceus (strain ATCC 29082 / PCC 7421): coaE (Q7NIP9; by sequence model)
- Gluconobacter oxydans (strain 621H) (Gluconobacter suboxydans): coaE (Q5FPK0; by sequence model)
- Haemophilus ducreyi (strain 35000HP / ATCC 700724): coaE (Q7VM70; by sequence model)
- Haemophilus influenzae (strain 86-028NP): coaE (Q4QM18; by sequence model)
- Haemophilus influenzae (strain ATCC 51907 / DSM 11121 / KW20 / Rd): coaE (P44920; by sequence model)
- Hahella chejuensis (strain KCTC 2396): coaE (Q2SBL9; by sequence model)
- Halalkalibacterium halodurans (strain ATCC BAA-125 / DSM 18197 / FERM 7344 / JCM 9153 / C-125) (Bacillus halodurans): coaE (Q9K857; by sequence model)
- Helicobacter hepaticus (strain ATCC 51449 / 3B1): coaE (Q7VFH6; by sequence model)
- Helicobacter pylori (strain ATCC 700392 / 26695) (Campylobacter pylori): coaE (O25502; by sequence model)
- Helicobacter pylori (strain J99 / ATCC 700824) (Campylobacter pylori J99): coaE (Q9ZL12; by sequence model)
- Hydrogenovibrio crunogenus (strain DSM 25203 / XCL-2) (Thiomicrospira crunogena): coaE (Q31I33; by sequence model)
- Idiomarina loihiensis (strain ATCC BAA-735 / DSM 15497 / L2-TR): coaE (Q5R0N3; by sequence model)
- Jannaschia sp. (strain CCS1): coaE (Q28W00; by sequence model)
- Lactiplantibacillus plantarum (strain ATCC BAA-793 / NCIMB 8826 / WCFS1) (Lactobacillus plantarum): coaE (Q88WV3; by sequence model)
- Lactobacillus acidophilus (strain ATCC 700396 / NCK56 / N2 / NCFM): coaE (Q5FIV9; by sequence model)
- Lactobacillus johnsonii (strain CNCM I-12250 / La1 / NCC 533): coaE (Q74IB6; by sequence model)
- Lactococcus lactis subsp. lactis (strain IL1403) (Streptococcus lactis): coaE (Q9CHQ8; by sequence model)
- Latilactobacillus sakei subsp. sakei (strain 23K) (Lactobacillus sakei subsp. sakei): coaE (Q38VS6; by sequence model)
- Legionella pneumophila (strain Lens): coaE (Q5WW92; by sequence model)
- Legionella pneumophila (strain Paris): coaE (Q5X597; by sequence model)
- Legionella pneumophila subsp. pneumophila (strain Philadelphia 1 / ATCC 33152 / DSM 7513): coaE (Q5ZVH3; by sequence model)
- Leifsonia xyli subsp. xyli (strain CTCB07): coaE (Q6AF53; by sequence model)
- Leptospira interrogans serogroup Icterohaemorrhagiae serovar Lai (strain 56601): coaE (Q8EZJ0; by sequence model)
- Leptospira interrogans serogroup Icterohaemorrhagiae serovar copenhageni (strain Fiocruz L1-130): coaE (Q72MV4; by sequence model)
- Listeria innocua serovar 6a (strain ATCC BAA-680 / CLIP 11262): coaE (Q92BF2; by sequence model)
- Listeria monocytogenes serotype 4b (strain F2365): coaE (Q71ZA4; by sequence model)
- Listeria monocytogenes serovar 1/2a (strain ATCC BAA-679 / EGD-e): coaE (Q8Y6W8; by sequence model)
- Mannheimia succiniciproducens (strain KCTC 0769BP / MBEL55E): coaE (Q65VP4; by sequence model)
- Mesorhizobium japonicum (strain LMG 29417 / CECT 9101 / MAFF 303099) (Mesorhizobium loti (strain MAFF 303099)): coaE (Q98DY2; by sequence model)
- Methylococcus capsulatus (strain ATCC 33009 / NCIMB 11132 / Bath): coaE (Q606C5; by sequence model)
- Moorella thermoacetica (strain ATCC 39073 / JCM 9320): coaE (Q2RHF1; by sequence model)
- Mycobacterium bovis (strain ATCC BAA-935 / AF2122/97): coaE (P63827; by sequence model)
- Mycobacterium leprae (strain TN): coaE (Q50178; by sequence model)
- Mycobacterium tuberculosis (strain CDC 1551 / Oshkosh): coaE (P9WPA2; by sequence model)
- Mycolicibacterium paratuberculosis (strain ATCC BAA-968 / K-10) (Mycobacterium paratuberculosis): coaE (Q740M4; by sequence model)
- Mycoplasmoides genitalium (strain ATCC 33530 / DSM 19775 / NCTC 10195 / G37) (Mycoplasma genitalium): coaE (P47506; by sequence model)
- Mycoplasmoides pneumoniae (strain ATCC 29342 / M129 / Subtype 1) (Mycoplasma pneumoniae): coaE (P75400; by sequence model)
- Neisseria gonorrhoeae: coaE (Q50962; by sequence model)
- Neisseria gonorrhoeae (strain ATCC 700825 / FA 1090): coaE (Q5F691; by sequence model)
- Neisseria meningitidis serogroup A / serotype 4A (strain DSM 15465 / Z2491): coaE (Q9JSS4; by sequence model)
- Neisseria meningitidis serogroup B (strain ATCC BAA-335 / MC58): coaE (Q4W580; by sequence model)
- Nitrobacter winogradskyi (strain ATCC 25391 / DSM 10237 / CIP 104748 / NCIMB 11846 / Nb-255): coaE (Q3SWG9; by sequence model)
- Nitrosococcus oceani (strain ATCC 19707 / BCRC 17464 / JCM 30415 / NCIMB 11848 / C-107): coaE (Q3JEA9; by sequence model)
- Nitrosomonas europaea (strain ATCC 19718 / CIP 103999 / KCTC 2705 / NBRC 14298): coaE (Q82WR4; by sequence model)
- Nitrosospira multiformis (strain ATCC 25196 / NCIMB 11849 / C 71): coaE (Q2Y748; by sequence model)
- Nocardia farcinica (strain IFM 10152): coaE (Q5YYJ6; by sequence model)
- Nostoc sp. (strain PCC 7120 / SAG 25.82 / UTEX 2576): coaE (Q8YW62; by sequence model)
- Novosphingobium aromaticivorans (strain ATCC 700278 / DSM 12444 / CCUG 56034 / CIP 105152 / NBRC 16084 / F199): coaE (Q2GC60; by sequence model)
- Oceanobacillus iheyensis (strain DSM 14371 / CIP 107618 / JCM 11309 / KCTC 3954 / HTE831): coaE (Q8EPE7; by sequence model)
- Oryza sativa subsp. japonica (Rice): Os01g0360600 (Q94DR2)
- Paramagnetospirillum magneticum (strain ATCC 700264 / AMB-1) (Magnetospirillum magneticum): coaE (Q2VYH5; by sequence model)
- Parasynechococcus marenigrum (strain WH8102): coaE (Q7U3S5; by sequence model)
- Pasteurella multocida (strain Pm70): coaE (Q9CPF5; by sequence model)
- Pectobacterium atrosepticum (strain SCRI 1043 / ATCC BAA-672) (Erwinia carotovora subsp. atroseptica): coaE (Q6D0J6; by sequence model)
- Photobacterium profundum (strain SS9): coaE (Q6LMG7; by sequence model)
- Photorhabdus laumondii subsp. laumondii (strain DSM 15139 / CIP 105565 / TT01) (Photorhabdus luminescens subsp. laumondii): coaE (Q7N158; by sequence model)
- Porphyromonas gingivalis (strain ATCC BAA-308 / W83): coaE (Q7MWV3; by sequence model)
- Prochlorococcus marinus (strain MIT 9312): coaE (Q31DD4; by sequence model)
- Prochlorococcus marinus (strain MIT 9313): coaE (Q7V435; by sequence model)
- Prochlorococcus marinus (strain NATL2A): coaE (Q46I08; by sequence model)
- Prochlorococcus marinus (strain SARG / CCMP1375 / SS120): coaE (Q7VEG0; by sequence model)
- Prochlorococcus marinus subsp. pastoris (strain CCMP1986 / NIES-2087 / MED4): coaE (Q7V3M6; by sequence model)
- Protochlamydia amoebophila (strain UWE25): coaE (Q6MEQ3; by sequence model)
- Pseudoalteromonas translucida (strain TAC 125): coaE (Q3IID1; by sequence model)
- Pseudomonas aeruginosa (strain ATCC 15692 / DSM 22644 / CIP 104116 / JCM 14847 / LMG 12228 / 1C / PRS 101 / PAO1): coaE (Q9HVP8; by sequence model)
- Pseudomonas fluorescens (strain ATCC BAA-477 / NRRL B-23932 / Pf-5): coaE (Q4K5X1; by sequence model)
- Pseudomonas fluorescens (strain Pf0-1): coaE (Q3K6P4; by sequence model)
- Pseudomonas putida (Arthrobacter siderocapsulatus): coaE (P36644; by sequence model)
- Pseudomonas putida (strain ATCC 47054 / DSM 6125 / CFBP 8728 / NCIMB 11950 / KT2440): coaE (Q88Q65; by sequence model)
- Pseudomonas putida (strain GB-1): coaE (O69082; by sequence model)
- Pseudomonas savastanoi pv. phaseolicola (strain 1448A / Race 6) (Pseudomonas syringae pv. phaseolicola (strain 1448A / Race 6)): coaE (Q48NC2; by sequence model)
- Pseudomonas syringae pv. syringae (strain B728a): coaE (Q4ZYB9; by sequence model)
- Pseudomonas syringae pv. tomato (strain ATCC BAA-871 / DC3000): coaE (Q888U3; by sequence model)
- Psychrobacter arcticus (strain DSM 17307 / VKM B-2377 / 273-4): coaE (Q4FVM3; by sequence model)
- Psychrobacter cryohalolentis (strain ATCC BAA-1226 / DSM 17306 / VKM B-2378 / K5): coaE (Q1QEQ3; by sequence model)
- Ralstonia nicotianae (strain ATCC BAA-1114 / GMI1000) (Ralstonia solanacearum): coaE (Q8XVK2; by sequence model)
- Rhizobium etli (strain ATCC 51251 / DSM 11541 / JCM 21823 / NBRC 15573 / CFN 42): coaE (Q2KE98; by sequence model)
- Rhizobium meliloti (strain 1021) (Ensifer meliloti) (Sinorhizobium meliloti): coaE (Q92TE9; by sequence model)
- Rhodopirellula baltica (strain DSM 10527 / NCIMB 13988 / SH1): coaE (Q7UQ02; by sequence model)
- Rhodopseudomonas palustris (strain ATCC BAA-98 / CGA009): coaE (Q6ND09; by sequence model)
- Rhodopseudomonas palustris (strain BisB18): coaE (Q21CL5; by sequence model)
- Rhodopseudomonas palustris (strain HaA2): coaE (Q2J352; by sequence model)
- Rhodospirillum rubrum (strain ATCC 11170 / ATH 1.1.1 / DSM 467 / LMG 4362 / NCIMB 8255 / S1): coaE (Q2RN89; by sequence model)
- Rickettsia bellii (strain RML369-C): coaE (Q1RJM0; by sequence model)
- Rickettsia conorii (strain ATCC VR-613 / Malish 7): coaE (Q92GL2; by sequence model)
- Rickettsia felis (strain ATCC VR-1525 / URRWXCal2) (Rickettsia azadi): coaE (Q4UN30; by sequence model)
- Rickettsia prowazekii (strain Madrid E): coaE (Q9ZCK0; by sequence model)
- Rickettsia typhi (strain ATCC VR-144 / Wilmington): coaE (Q68W17; by sequence model)
- Ruegeria pomeroyi (strain ATCC 700808 / DSM 15171 / DSS-3) (Silicibacter pomeroyi): coaE (Q5LLN2; by sequence model)
- Saccharomyces cerevisiae (strain ATCC 204508 / S288c) (Baker's yeast): CAB5 (Q03941)
- Saccharophagus degradans (strain 2-40 / ATCC 43961 / DSM 17024): coaE (Q21MF7; by sequence model)
- Salinibacter ruber (strain DSM 13855 / M31): coaE (Q2RYU8; by sequence model)
- Salmonella choleraesuis (strain SC-B67): coaE (Q57TB6; by sequence model)
- Salmonella paratyphi A (strain ATCC 9150 / SARB42): coaE (Q5PDH9; by sequence model)
- Salmonella typhi: coaE (P63829; by sequence model)
- Salmonella typhimurium (strain LT2 / SGSC1412 / ATCC 700720): coaE (P63828; by sequence model)
- Shewanella oneidensis (strain ATCC 700550 / JCM 31522 / CIP 106686 / LMG 19005 / NCIMB 14063 / MR-1): coaE (Q8EJP9; by sequence model)
- Shigella boydii serotype 4 (strain Sb227): coaE (Q326D2; by sequence model)
- Shigella dysenteriae serotype 1 (strain Sd197): coaE (Q32JY9; by sequence model)
- Shigella flexneri: coaE (Q7C397; by sequence model)
- Shigella sonnei (strain Ss046): coaE (Q3Z5Q6; by sequence model)
- Shouchella clausii (strain KSM-K16) (Alkalihalobacillus clausii): coaE (Q5WEG9; by sequence model)
- Sodalis glossinidius (strain morsitans): coaE (Q2NVT9; by sequence model)
- Staphylococcus aureus (strain COL): coaE (Q5HF85; by sequence model)
- Staphylococcus aureus (strain MRSA252): coaE (Q6GG18; by sequence model)
- Staphylococcus aureus (strain MSSA476): coaE (Q6G8N8; by sequence model)
- Staphylococcus aureus (strain MW2): coaE (P63832; by sequence model)
- Staphylococcus aureus (strain Mu50 / ATCC 700699): coaE (P63830; by sequence model)
- Staphylococcus aureus (strain N315): coaE (P63831; by sequence model)
- Staphylococcus aureus (strain USA300): coaE (Q2FG49; by sequence model)
- Staphylococcus aureus (strain bovine RF122 / ET3-1): coaE (Q2YTA2; by sequence model)
- Staphylococcus epidermidis (strain ATCC 12228 / FDA PCI 1200): coaE (Q8CS70; by sequence model)
- Staphylococcus epidermidis (strain ATCC 35984 / DSM 28319 / BCRC 17069 / CCUG 31568 / BM 3577 / RP62A): coaE (Q5HNL6; by sequence model)
- Staphylococcus haemolyticus (strain JCSC1435): coaE (Q4L730; by sequence model)
- Staphylococcus saprophyticus subsp. saprophyticus (strain ATCC 15305 / DSM 20229 / NCIMB 8711 / NCTC 7292 / S-41): coaE (Q49YB9; by sequence model)
- Streptococcus agalactiae serotype III (strain NEM316): coaE (Q8E449; by sequence model)
- Streptococcus agalactiae serotype Ia (strain ATCC 27591 / A909 / CDC SS700): coaE (Q3K029; by sequence model)
- Streptococcus agalactiae serotype V (strain ATCC BAA-611 / 2603 V/R): coaE (Q8DYJ2; by sequence model)
- Streptococcus mutans serotype c (strain ATCC 700610 / UA159): coaE (Q8DSZ0; by sequence model)
- Streptococcus pneumoniae (strain ATCC BAA-255 / R6): coaE (Q8DQ32; by sequence model)
- Streptococcus pneumoniae serotype 4 (strain ATCC BAA-334 / TIGR4): coaE (Q97R60; by sequence model)
- Streptococcus pyogenes serotype M1: coaE (P58102; by sequence model)
- Streptococcus pyogenes serotype M18 (strain MGAS8232): coaE (P63834; by sequence model)
- Streptococcus pyogenes serotype M28 (strain MGAS6180): coaE (Q48UU5; by sequence model)
- Streptococcus pyogenes serotype M3 (strain ATCC BAA-595 / MGAS315): coaE (P0DA44; by sequence model)
- Streptococcus pyogenes serotype M3 (strain SSI-1): coaE (P0DA45; by sequence model)
- Streptococcus pyogenes serotype M6 (strain ATCC BAA-946 / MGAS10394): coaE (Q5XDE3; by sequence model)
- Streptococcus thermophilus (strain ATCC BAA-250 / LMG 18311): coaE (Q5M575; by sequence model)
- Streptococcus thermophilus (strain CNRZ 1066): coaE (Q5M0N9; by sequence model)
- Streptomyces avermitilis (strain ATCC 31267 / DSM 46492 / JCM 5070 / NBRC 14893 / NCIMB 12804 / NRRL 8165 / MA-4680): coaE (Q82A24; by sequence model)
- Streptomyces coelicolor (strain ATCC BAA-471 / A3(2) / M145): coaE (Q9S2K7; by sequence model)
- Stutzerimonas stutzeri (Pseudomonas stutzeri): coaE (Q9ZEL7; by sequence model)
- Sulfurimonas denitrificans (strain ATCC 33889 / DSM 1251) (Thiomicrospira denitrificans (strain ATCC 33889 / DSM 1251)): coaE (Q30NW0; by sequence model)
- Symbiobacterium thermophilum (strain DSM 24528 / JCM 14929 / IAM 14863 / T): coaE (Q67R57; by sequence model)
- Synechococcus elongatus (strain ATCC 33912 / PCC 7942 / FACHB-805) (Anacystis nidulans R2): coaE (Q31RL4; by sequence model)
- Synechococcus sp. (strain ATCC 27144 / PCC 6301 / SAUG 1402/1) (Anacystis nidulans): coaE (Q5N2P0; by sequence model)
- Synechococcus sp. (strain CC9605): coaE (Q3AGR0; by sequence model)
- Synechococcus sp. (strain CC9902): coaE (Q3AVV9; by sequence model)
- Synechococcus sp. (strain JA-2-3B'a(2-13)) (Cyanobacteria bacterium Yellowstone B-Prime): coaE (Q2JLX1; by sequence model)
- Synechococcus sp. (strain JA-3-3Ab) (Cyanobacteria bacterium Yellowstone A-Prime): coaE (Q2JWS5; by sequence model)
- Synechocystis sp. (strain ATCC 27184 / PCC 6803 / Kazusa): coaE (Q55515; by sequence model)
- Syntrophotalea carbinolica (strain DSM 2380 / NBRC 103641 / GraBd1) (Pelobacter carbinolicus): coaE (Q3A6J1; by sequence model)
- Syntrophus aciditrophicus (strain SB): coaE (Q2LUP6; by sequence model)
- Thermobifida fusca (strain YX): coaE (Q47QN9; by sequence model)
- Thermosynechococcus vestitus (strain NIES-2133 / IAM M-273 / BP-1): coaE (Q8DKG1; by sequence model)
- Thermotoga maritima (strain ATCC 43589 / DSM 3109 / JCM 10099 / NBRC 100826 / MSB8): coaE (Q9X1A7; by sequence model)
- Thermus thermophilus (strain ATCC BAA-163 / DSM 7039 / HB27): coaE (Q72K90; by sequence model)
- Thiobacillus denitrificans (strain ATCC 25259 / T1): coaE (Q3SGD0; by sequence model)
- Treponema denticola (strain ATCC 35405 / DSM 14222 / CIP 103919 / JCM 8153 / KCTC 15104): coaE (Q73M71; by sequence model)
- Treponema pallidum (strain DSM 117211 / Nichols): coaE (O83319; by sequence model)
- Trichormus variabilis (strain ATCC 29413 / PCC 7937) (Anabaena variabilis): coaE (Q3MGH8; by sequence model)
- Vibrio cholerae serotype O1 (strain ATCC 39315 / El Tor Inaba N16961): coaE (Q9KPE3; by sequence model)
- Vibrio parahaemolyticus serotype O3:K6 (strain RIMD 2210633): coaE (Q87LT4; by sequence model)
- Vibrio vulnificus (strain CMCP6): coaE (Q56741; by sequence model)
- Vibrio vulnificus (strain YJ016): coaE (Q7MHT5; by sequence model)
- Wigglesworthia glossinidia brevipalpis: coaE (Q8D308; by sequence model)
- Wolbachia pipientis wMel: coaE (Q73IH9; by sequence model)
- Wolbachia sp. subsp. Brugia malayi (strain TRS): coaE (Q5GT26; by sequence model)
- Wolinella succinogenes (strain ATCC 29543 / DSM 1740 / CCUG 13145 / JCM 31913 / LMG 7466 / NCTC 11488 / FDC 602W) (Vibrio succinogenes): coaE (Q7M7Q5; by sequence model)
- Xanthomonas campestris pv. campestris (strain 8004): coaE (Q4UXU8; by sequence model)
- Xanthomonas campestris pv. campestris (strain ATCC 33913 / DSM 3586 / NCPPB 528 / LMG 568 / P 25): coaE (Q56764; by sequence model)
- Xanthomonas citri pv. citri (strain 306): coaE (Q8PHK7; by sequence model)
- Xanthomonas euvesicatoria pv. vesicatoria (strain 85-10) (Xanthomonas campestris pv. vesicatoria): coaE (Q3BQ76; by sequence model)
- Xanthomonas oryzae pv. oryzae (strain KACC10331 / KXO85): coaE (Q5H2I4; by sequence model)
- Xanthomonas oryzae pv. oryzae (strain MAFF 311018): coaE (Q2P5F7; by sequence model)
- Xylella fastidiosa (strain 9a5c): coaE (Q9PAI2; by sequence model)
- Xylella fastidiosa (strain Temecula1 / ATCC 700964): coaE (Q87AA7; by sequence model)
- Yersinia pestis: coaE (Q8ZBI0; by sequence model)
- Yersinia pseudotuberculosis serotype I (strain IP32953): coaE (Q66EJ1; by sequence model)
- Zymomonas mobilis subsp. mobilis (strain ATCC 31821 / ZM4 / CP4): coaE (Q5NRJ0; by sequence model)

Literature: PMID:12538896, PMID:6312972, PMID:11980892, PMID:11994049

Enzyme classification: EC 2.7.1.24, dephospho-CoA kinase
Gene Ontology function: GO:0004140 dephospho-CoA kinase activity
Cross-references: EcoCyc DEPHOSPHOCOAKIN-RXN; MetaCyc DEPHOSPHOCOAKIN-RXN; Reactome R-HSA-196773.4; Reactome R-HSA-9837337.1; KEGG R00130
Rhea entry RHEA:18245.
